ZNHIT3: pathway-derived functional interactions
Reactome functional interaction network. Organism: Homo sapiens.

- ZNHIT3 is acted on by [expression control] SRF.